MNXR99223: Fatty-acyl-CoA elongation (n-C20:4CoA)

Reaction: (5Z,8Z,11Z,14Z)-eicosatetraenoyl-CoA + malonyl-CoA + 3 H(+) + 2 NADPH = (7Z,10Z,13Z,16Z)-docosatetraenoyl-CoA + CO2 + 2 NADP(+) + CoA + H2O
Mass and charge balanced.

The same reaction in each source database:
- BiGG FAEL204_cho (Fatty-acyl-CoA elongation (n-C20:4CoA)): CO2 CO2 + Coenzyme A + H2O H2O + 2 Nicotinamide adenine dinucleotide phosphate + Adrenyl coenzyme A = 3 H+ + Malonyl CoA C24H33N7O19P3S + 2 Nicotinamide adenine dinucleotide phosphate - reduced + C20:4-CoA
